N-(5Z,8Z,11Z,14Z)-eicosatetraenoyl-alanine (cpd37369) in ModelSEED biochemistry

formula C23H36NO3, charge -1; SMILES CCCCC/C=C\C/C=C\C/C=C\C/C=C\CCCC(=O)N[C@@H](C)C(=O)[O-]; InChIKey ZECSOKFEQQDUCP-GDYZQIPQSA-M

Synonyms: (2S)-2-{[(5Z,8Z,11Z,14Z)-icosa-5,8,11,14-tetraenoyl]amino}propanoate; N-arachidonoyl-L-alanine; N-(5Z,8Z,11Z,14Z)-eicosatetraenoyl-L-alanine; N-(5Z,8Z,11Z,14Z)-icosatetraenoyl-L-alanine; N-[(5Z,8Z,11Z,14Z)-eicosatetraenoyl]-L-alaninate; N-[(5Z,8Z,11Z,14Z)-eicosatetraenoyl]alaninate; N-[(5Z,8Z,11Z,14Z)-icosa-5,8,11,14-tetraenoyl]-L-alanine; N-[(5Z,8Z,11Z,14Z)-icosatetraenoyl]-L-alaninate

MetaCyc CPD-24666; ChEBI 132071

Consumed in:
- O2 + N-(5Z,8Z,11Z,14Z)-eicosatetraenoyl-alanine => N-(12S)-hydroperoxy-(5Z,8Z,10E,14Z)-eicosatetraenoyl-alanine (rxn52904)
- O2 + N-(5Z,8Z,11Z,14Z)-eicosatetraenoyl-alanine => N-(15S)-hydroperoxy-(5Z,8Z,11Z,13E)-eicosatetraenoyl-alanine (rxn52907)